ved (ZFIN:ZDB-GENE-030813-1)
GO-CAM causal activity model. Organism: Danio rerio.

Annotated activities:
- ved acts causally upstream of or within post-anal tail morphogenesis [genetic interaction: PMID 20950598]
- ved acts causally upstream of or within Spemann organizer formation [direct assay: PMID 15188434]
- ved acts causally upstream of or within regulation of endodermal cell fate specification [genetic interaction: PMID 23364327]
- ved acts causally upstream of or within dorsal/ventral pattern formation [direct assay: PMID 15188434]
- ved acts causally upstream of or within regulation of mesodermal cell fate specification [genetic interaction: PMID 20950598]